# Acronidine
KEGG compound C10629

Properties
Formula: C18H17NO4
Exact mass: 311.1158
Mol weight: 311.33

Classification
Phytochemical compounds > Alkaloids > Alkaloids derived from tryptophan and anthranilic acid > Quinoline alkaloids

Cross-references
CAS: 518-68-3
PubChem: 12812
KNApSAcK: C00002128
NIKKAJI: J584.892J
